# Tyrosine-protein phosphatase 2 (PTP2, UniProt P29461)

Organism: Saccharomyces cerevisiae S288C
EC: 3.1.3.48

## Function
Major phosphatase responsible with PTP3 for tyrosine dephosphorylation of MAP kinase HOG1 to inactivate its activity. May also be involved in the regulation of MAP kinase FUS3. May be implicated in the ubiquitin-mediated protein degradation.

## Regulation
Tyrosine-protein phosphatase 2 inhibits (-) Dephosphorylated mitogen-activated protein kinase HOG1
Tyrosine-protein phosphatase 2 inhibits (-) Dephosphorylated mitogen-activated protein kinase KSS1
Tyrosine-protein phosphatase 2 inhibits (-) Dephosphorylated mitogen-activated protein kinase SLT2/MPK1
Tyrosine-protein phosphatase 2 inhibits (-) Dephosphorylated mitogen-activated protein kinase FUS3